RHEA:81319: a ribonucleoside 3'-phosphate-2'-3'-cyclophospho-GMP + H2O = a ribonucleoside 3'-phosphate + 2',3'-cyclophospho-GMP + H(+)

Left side:
- a ribonucleoside 3'-phosphate-2'-3'-cyclophospho-GMP [ribonucleotidyl-2'-3'-cyclophospho-GMP(2−)]: CHEBI:231870; formula C15H18N5O13P2R, charge -2; SMILES *[C@@H]1O[C@H](CO)[C@@H](OP(=O)([O-])OC[C@H]2O[C@@H](n3cnc4c(=O)[nH]c(N)nc43)[C@@H]3OP(=O)([O-])O[C@@H]32)[C@H]1O
- H2O [water]: CHEBI:15377; formula H2O, charge 0; SMILES O
Right side:
- a ribonucleoside 3'-phosphate [ribonucleoside 3'-monophosphate(2−)]: CHEBI:13197; formula C5H8O7PR, charge -2; SMILES [1*][C@@H]1O[C@H](CO)[C@@H](OP(=O)([O-])[O-])[C@H]1O
- 2',3'-cyclophospho-GMP [2',3'-cyclic GMP(1−)]: CHEBI:60837; formula C10H11N5O7P, charge -1; SMILES Nc1nc2c(ncn2[C@@H]2O[C@H](CO)[C@H]3OP(=O)([O-])O[C@H]32)c(=O)[nH]1
- H(+) [hydron]: CHEBI:15378; formula H, charge 1; SMILES [H+]
Reaction SMILES (left to right): *[C@@H]1O[C@H](CO)[C@@H](OP(=O)([O-])OC[C@H]2O[C@@H](N3/C=N\C4=C3N=C(N)NC4=O)[C@@H]3OP(=O)([O-])O[C@@H]32)[C@H]1O.[H]O[H]>>[1*][C@@H]1O[C@H](CO)[C@@H](OP(=O)([O-])[O-])[C@H]1O.NC1=NC2=C(N=CN2[C@@H]2O[C@H](CO)[C@H]3OP(=O)([O-])O[C@H]32)C(=O)N1.[H+]
Status: approved, chemically balanced.

Enzymes curated in Swiss-Prot (10 proteins, 8 organisms):
- Homo sapiens (Human): PLD3, 5'-3' exonuclease PLD3 (Q8IV08; physiological direction left-to-right; experimental; PMID:38697119); PLD4, 5'-3' exonuclease PLD4 (Q96BZ4; physiological direction left-to-right; experimental; PMID:38697119)
- Bos taurus (Bovine): PLD3, 5'-3' exonuclease PLD3 (Q2KJJ8; physiological direction left-to-right; by similarity)
- Macaca fascicularis (Crab-eating macaque) (Cynomolgus monkey): PLD3, 5'-3' exonuclease PLD3 (Q4R583; physiological direction left-to-right; by similarity)
- Mus musculus (Mouse): Pld3, 5'-3' exonuclease PLD3 (O35405; physiological direction left-to-right; by similarity); Pld4, 5'-3' exonuclease PLD4 (Q8BG07; physiological direction left-to-right; by similarity)
- Pongo abelii (Sumatran orangutan) (Pongo pygmaeus abelii): PLD3, 5'-3' exonuclease PLD3 (Q5R4Y7; physiological direction left-to-right; by similarity)
- Rattus norvegicus (Rat): Pld3, 5'-3' exonuclease PLD3 (Q5FVH2; physiological direction left-to-right; by similarity)
- Xenopus laevis (African clawed frog): pld3, 5'-3' exonuclease PLD3 (Q6PB03; physiological direction left-to-right; by similarity)
- Xenopus tropicalis (Western clawed frog) (Silurana tropicalis): pld3, 5'-3' exonuclease PLD3 (Q640B3; physiological direction left-to-right; by similarity)

Literature: PMID:38697119
